Pathway: LPS lipid A biosynthesis
Organism: Clostridium botulinum (strain Langeland / NCTC 10281 / Type F)

Class: Bacterial outer membrane biogenesis

Member: Bifunctional protein GlmU, gene glmU (CLI_3765), UniProt A7GJD9, EC 2.7.7.23, 2.3.1.157
  alpha-D-glucosamine 1-phosphate + acetyl-CoA = N-acetyl-alpha-D-glucosamine 1-phosphate + CoA + H(+) [RHEA:13725]
  N-acetyl-alpha-D-glucosamine 1-phosphate + UTP + H(+) = UDP-N-acetyl-alpha-D-glucosamine + diphosphate [RHEA:13509]
  Cofactors: Mg(2+)
  Location: Cytoplasm
  Function: Catalyzes the last two sequential reactions in the de novo biosynthetic pathway for UDP-N-acetylglucosamine (UDP-GlcNAc). The C-terminal domain catalyzes the transfer of acetyl group from acetyl coenzyme A to glucosamine-1-phosphate (GlcN-1-P) to produce N-acetylglucosamine-1-phosphate (GlcNAc-1-P), which is converted into UDP-GlcNAc by the transfer of uridine 5-monophosphate (from uridine 5-triphosphate), a reaction catalyzed by the N-terminal domain.
  Evidence for the pathway: by sequence model
